Ligand: CXCL3
Organism: Homo sapiens
Protein name: C-X-C motif chemokine 3

Receptors in cell-cell communication lists:
CXCR2 (C-X-C chemokine receptor type 2): listed by Baccin 2019 (via LIANA), CellCall (via LIANA), CellChatDB (via LIANA), CellChatDB v2, CellPhoneDB (via LIANA), CellPhoneDB v5, CellTalkDB, Cellinker (via LIANA), ConnectomeDB2025, Guide to Pharmacology (via LIANA), ICELLNET (via LIANA), ICELLNET v2, Kirouac 2010 (via LIANA), LIANA consensus, LRdb, NicheNet v1, NicheNet v2, OmniPath ligrecextra, Pavlicev 2017, Qiao 2014, Ramilowski 2015, connectomeDB2020, iTALK; CXCL signalling; secreted signaling; KEGG: hsa04060; Signaling by Chemokines; ligand-receptor; Chemokine: CXC; secreted ligand; literature supported; stimulation; cytokine; PMID 24218476, 8702798, 22633458, 10699158, 23904157, 8550564, 12964882, 1379593, 8940121, 16189514, 9260277, 38309677, 10188995
CXCR1 (C-X-C chemokine receptor type 1): listed by Baccin 2019 (via LIANA), CellCall (via LIANA), CellChatDB (via LIANA), CellChatDB v2, CellPhoneDB (via LIANA), CellTalkDB, Cellinker (via LIANA), ConnectomeDB2025, LIANA consensus, LRdb, NicheNet v1, NicheNet v2, OmniPath ligrecextra, Qiao 2014, Ramilowski 2015, connectomeDB2020, iTALK; CXCL signalling; secreted signaling; KEGG: hsa04060; secreted ligand; literature supported; stimulation; cytokine; PMID 12964882, 8702798, 23904157, 9260277, 1379593, 8550564, 8940121, 16189514, 10188995
GRM7 (Metabotropic glutamate receptor 7): listed by CellTalkDB, LIANA consensus, LRdb, NicheNet v1, NicheNet v2, OmniPath ligrecextra; predicted; PMID 32196115
MTNR1A (Melatonin receptor type 1A): listed by CellTalkDB, LIANA consensus, LRdb, NicheNet v1, NicheNet v2, OmniPath ligrecextra; predicted; PMID 32196115
ACKR1 (Atypical chemokine receptor 1): listed by CellChatDB (via LIANA), CellChatDB v2, Cellinker (via LIANA), LIANA consensus, NicheNet v2; CXCL signalling; secreted signaling; PMID 26740381
ADRA2A (Alpha-2A adrenergic receptor): listed by CellTalkDB, LRdb, NicheNet v1, NicheNet v2, OmniPath ligrecextra; predicted; PMID 32196115
ACKR3 (Atypical chemokine receptor 3): listed by NicheNet v1; predicted
ADORA1 (Adenosine receptor A1): listed by NicheNet v1; predicted
ADORA3 (Adenosine receptor A3): listed by NicheNet v1; predicted
ADRA2B (Alpha-2B adrenergic receptor): listed by NicheNet v1; predicted
ADRA2C (Alpha-2C adrenergic receptor): listed by NicheNet v1; predicted
AGTR2 (Type-2 angiotensin II receptor): listed by NicheNet v1; predicted
APLNR (Apelin receptor): listed by NicheNet v1; predicted
BDKRB1 (B1 bradykinin receptor): listed by NicheNet v1; predicted
BDKRB2 (B2 bradykinin receptor): listed by NicheNet v1; predicted
C3AR1 (C3a anaphylatoxin chemotactic receptor): listed by NicheNet v1; predicted
C5AR1 (C5a anaphylatoxin chemotactic receptor 1): listed by NicheNet v1; predicted
CASR (Extracellular calcium-sensing receptor): listed by NicheNet v1; predicted
CCR1 (C-C chemokine receptor type 1): listed by NicheNet v1; predicted
CCR10 (C-C chemokine receptor type 10): listed by NicheNet v1; predicted
CCR2 (C-C chemokine receptor type 2): listed by NicheNet v1; predicted
CCR3 (C-C chemokine receptor type 3): listed by NicheNet v1; predicted
CCR4 (C-C chemokine receptor type 4): listed by NicheNet v1; predicted
CCR5 (C-C chemokine receptor type 5): listed by NicheNet v1; predicted
CCR6 (C-C chemokine receptor type 6): listed by NicheNet v1; predicted
CCR7 (C-C chemokine receptor type 7): listed by NicheNet v1; predicted
CCR8 (C-C chemokine receptor type 8): listed by NicheNet v1; predicted
CCR9 (C-C chemokine receptor type 9): listed by NicheNet v1; predicted
CHRM2 (Muscarinic acetylcholine receptor M2): listed by NicheNet v1; predicted
CHRM4 (Muscarinic acetylcholine receptor M4): listed by NicheNet v1; predicted
CNR1 (Cannabinoid receptor 1): listed by NicheNet v1; predicted
CNR2 (Cannabinoid receptor 2): listed by NicheNet v1; predicted
CXCR3 (C-X-C chemokine receptor type 3): listed by NicheNet v1; predicted
CXCR4 (C-X-C chemokine receptor type 4): listed by NicheNet v1; predicted
CXCR5 (C-X-C chemokine receptor type 5): listed by NicheNet v1; predicted
CXCR6 (C-X-C chemokine receptor type 6): listed by NicheNet v1; predicted
DRD2 (Dopamine receptor D2): listed by NicheNet v1; predicted
DRD3 (Dopamine receptor D3): listed by NicheNet v1; predicted
DRD4 (Dopamine receptor D4): listed by NicheNet v1; predicted
FPR1 (N-formyl peptide receptor 1): listed by NicheNet v1; predicted
FPR2 (N-formyl peptide receptor 2): listed by NicheNet v1; predicted
GABBR1 (Gamma-aminobutyric acid type B receptor subunit 1): listed by NicheNet v1; predicted
GABBR2 (Gamma-aminobutyric acid type B receptor subunit 2): listed by NicheNet v1; predicted
GALR1 (Galanin receptor type 1): listed by NicheNet v1; predicted
GALR2 (Galanin receptor type 2): listed by NicheNet v1; predicted
GALR3 (Galanin receptor type 3): listed by NicheNet v1; predicted
GPER1 (G protein-coupled estrogen receptor 1): listed by NicheNet v1; predicted
GPR17 (Uracil nucleotide/cysteinyl leukotriene receptor): listed by NicheNet v1; predicted
GPR18 (N-arachidonyl glycine receptor): listed by NicheNet v1; predicted
GPR55 (G protein-coupled receptor 55): listed by NicheNet v1; predicted
GRM2 (Metabotropic glutamate receptor 2): listed by NicheNet v1; predicted
GRM3 (Metabotropic glutamate receptor 3): listed by NicheNet v1; predicted
GRM4 (Metabotropic glutamate receptor 4): listed by NicheNet v1; predicted
GRM6 (Metabotropic glutamate receptor 6): listed by NicheNet v1; predicted
GRM8 (Metabotropic glutamate receptor 8): listed by NicheNet v1; predicted
HCAR1 (Hydroxycarboxylic acid receptor 1): listed by NicheNet v1; predicted
HCAR2 (Hydroxycarboxylic acid receptor 2): listed by NicheNet v1; predicted
HCAR3 (Hydroxycarboxylic acid receptor 3): listed by NicheNet v1; predicted
HRH3 (Histamine H3 receptor): listed by NicheNet v1; predicted
HRH4 (Histamine H4 receptor): listed by NicheNet v1; predicted
HTR1A (5-hydroxytryptamine receptor 1A): listed by NicheNet v1; predicted
HTR1B (5-hydroxytryptamine receptor 1B): listed by NicheNet v1; predicted
HTR1D (5-hydroxytryptamine receptor 1D): listed by NicheNet v1; predicted
HTR1F (5-hydroxytryptamine receptor 1F): listed by NicheNet v1; predicted
HTR5A (5-hydroxytryptamine receptor 5A): listed by NicheNet v1; predicted
LPAR1 (Lysophosphatidic acid receptor 1): listed by NicheNet v1; predicted
LPAR2 (Lysophosphatidic acid receptor 2): listed by NicheNet v1; predicted
LPAR3 (Lysophosphatidic acid receptor 3): listed by NicheNet v1; predicted
LPAR5 (Lysophosphatidic acid receptor 5): listed by NicheNet v1; predicted
MCHR1 (Melanin-concentrating hormone receptor 1): listed by NicheNet v1; predicted
MTNR1B (Melatonin receptor type 1B): listed by NicheNet v1; predicted
NMUR1 (Neuromedin-U receptor 1): listed by NicheNet v1; predicted
NMUR2 (Neuromedin-U receptor 2): listed by NicheNet v1; predicted
NPBWR1 (Neuropeptides B/W receptor type 1): listed by NicheNet v1; predicted
NPY1R (Neuropeptide Y receptor type 1): listed by NicheNet v1; predicted
NPY2R (Neuropeptide Y receptor type 2): listed by NicheNet v1; predicted
NPY4R (Neuropeptide Y receptor type 4): listed by NicheNet v1; predicted
NPY5R (Neuropeptide Y receptor type 5): listed by NicheNet v1; predicted
OPRD1 (Delta-type opioid receptor): listed by NicheNet v1; predicted
OPRK1 (Kappa-type opioid receptor): listed by NicheNet v1; predicted
OPRL1 (Nociceptin receptor): listed by NicheNet v1; predicted
OPRM1 (Mu-type opioid receptor): listed by NicheNet v1; predicted
OXGR1 (2-oxoglutarate receptor 1): listed by NicheNet v1; predicted
P2RY12 (P2Y purinoceptor 12): listed by NicheNet v1; predicted
P2RY13 (P2Y purinoceptor 13): listed by NicheNet v1; predicted
P2RY14 (P2Y purinoceptor 14): listed by NicheNet v1; predicted
P2RY4 (P2Y purinoceptor 4): listed by NicheNet v1; predicted
PTGDR2 (Prostaglandin D2 receptor 2): listed by NicheNet v1; predicted
PTGER3 (Prostaglandin E2 receptor EP3 subtype): listed by NicheNet v1; predicted
RXFP3 (Relaxin-3 receptor 1): listed by NicheNet v1; predicted
RXFP4 (Relaxin-3 receptor 2): listed by NicheNet v1; predicted
S1PR1 (Sphingosine 1-phosphate receptor 1): listed by NicheNet v1; predicted
S1PR2 (Sphingosine 1-phosphate receptor 2): listed by NicheNet v1; predicted
S1PR3 (Sphingosine 1-phosphate receptor 3): listed by NicheNet v1; predicted
S1PR4 (Sphingosine 1-phosphate receptor 4): listed by NicheNet v1; predicted
S1PR5 (Sphingosine 1-phosphate receptor 5): listed by NicheNet v1; predicted
SSTR1 (Somatostatin receptor type 1): listed by NicheNet v1; predicted
SSTR2 (Somatostatin receptor type 2): listed by NicheNet v1; predicted
SSTR3 (Somatostatin receptor type 3): listed by NicheNet v1; predicted
SSTR4 (Somatostatin receptor type 4): listed by NicheNet v1; predicted
SSTR5 (Somatostatin receptor type 5): listed by NicheNet v1; predicted
SUCNR1 (Succinate receptor 1): listed by NicheNet v1; predicted
TAS2R1 (Taste receptor type 2 member 1): listed by NicheNet v1; predicted
TAS2R10 (Taste receptor type 2 member 10): listed by NicheNet v1; predicted
TAS2R13 (Taste receptor type 2 member 13): listed by NicheNet v1; predicted
TAS2R14 (Taste receptor type 2 member 14): listed by NicheNet v1; predicted
TAS2R16 (Taste receptor type 2 member 16): listed by NicheNet v1; predicted
TAS2R3 (Taste receptor type 2 member 3): listed by NicheNet v1; predicted
TAS2R31 (Taste receptor type 2 member 31): listed by NicheNet v1; predicted
TAS2R38 (Taste receptor type 2 member 38): listed by NicheNet v1; predicted
TAS2R39 (Taste receptor type 2 member 39): listed by NicheNet v1; predicted
TAS2R4 (Taste receptor type 2 member 4): listed by NicheNet v1; predicted
TAS2R40 (Taste receptor type 2 member 40): listed by NicheNet v1; predicted
TAS2R41 (Taste receptor type 2 member 41): listed by NicheNet v1; predicted
TAS2R46 (Taste receptor type 2 member 46): listed by NicheNet v1; predicted
TAS2R60 (Taste receptor type 2 member 60): listed by NicheNet v1; predicted
TAS2R7 (Taste receptor type 2 member 7): listed by NicheNet v1; predicted